Organism: Homo sapiens
Source: UbiBrowser, known E3 ligase substrates

Substrates (2):
- SMURF2 (SMAD specific E3 ubiquitin protein ligase 2): PMID 22199232
- RNF11 (ring finger protein 11): PMID 14562029

E3 family: RING
E3 ubiquitin ligase: RNF11 (ring finger protein 11)
